hmp to ykjA operon
Bacillus subtilis 168, SubtiWiki

Genes in order:
1. hmp (BSU_13040): flavohemoglobin
2. ykjA (BSU_13060): inner spore membrane protein

Repressed by: nsrR
Activated by: resD
Sigma factor: sigA
